Relations of Homo sapiens SDHAP2 in Comparative Toxicogenomics Database, through Pathway Commons

SDHAP2 is affected by benzo[a]pyrene [PMID 27901495]; cisplatin [PMID 27392435]; deguelin [PMID 33512557]; formaldehyde [PMID 20655997]; isobutanol [PMID 29432896]; rotenone [PMID 33512557].